A KEGG ortholog group

[Functional classification]
- KEGG Orthology (KO) > Brite Hierarchies > Protein families: genetic information processing > Spliceosome
- Spliceosome > Other splicing related proteins > Proteins involved in snRNP biogenesis > Other proteins involved in snRNP biogenesis

The ortholog described above: chloride channel, nucleotide-sensitive, 1A
KEGG ortholog K05019
Symbol: CLNS1A

[Genes in model organisms]
- Homo sapiens (human): CLNS1A
- Mus musculus (house mouse): Clns1a
- Drosophila melanogaster (fruit fly): icln
- Caenorhabditis elegans (nematode): icln-1
- Arabidopsis thaliana (thale cress): AT5G62290
- Rattus norvegicus (rat): Clns1a
- Danio rerio (zebrafish): clns1a
- Schizosaccharomyces pombe (fission yeast): saf5
- Oryza sativa japonica (Japanese rice): 4332256, 4348184

[Cross-references]
- TC: 1.A.47

[References]
- Anguita J et al. Molecular cloning of the human volume-sensitive chloride conductance regulatory protein, pICln, from ocular ciliary epithelium. Biochem Biophys Res Commun 208:89-95 (1995) PMID:7887970
